MNXR133048: cholesterol monooxygenase (side-chain-cleaving)

Reaction: an oxidized adrenodoxin (MNXM1195) + 7-Dehydropregnenolone (MNXM735289) + 4-methylpentanal (MNXM992) + H2O (WATER) = 7-dehydrocholesterol (MNXM730454) + O2 (MNXM735438) + a reduced  adrenodoxin (MNXM804)
Not balanced or not checked.
Compounds:
- an oxidized adrenodoxin (MNXM1195; metacycM:Oxidized-adrenal-ferredoxins), Fe2S2*8, charge 2, SMILES [*][*][Fe+3]1([*][*])[S-2][Fe+3]([*][*])([*][*])[S-2]1
- 7-Dehydropregnenolone (MNXM735289; chebi:174287), C21H30O2, charge 0, SMILES CC(=O)C1CCC2C3=CC=C4C[C@@H](O)CC[C@]4(C)C3CC[C@]12C
- 4-methylpentanal (MNXM992; chebi:17998), C6H12O, charge 0, SMILES CC(C)CCC=O
- H2O (WATER; mnx:WATER), H2O, charge 0, SMILES [H]O[H]
- 7-dehydrocholesterol (MNXM730454; chebi:17759), C27H44O, charge 0, SMILES CC(C)CCC[C@@H](C)[C@H]1CC[C@H]2C3=CC=C4C[C@@H](O)CC[C@]4(C)[C@H]3CC[C@]12C
- O2 (MNXM735438; chebi:15379), O2, charge 0, SMILES O=O
- a reduced  adrenodoxin (MNXM804; metacycM:Reduced-adrenal-ferredoxins), Fe2S2*8, charge 1, SMILES [*][*][Fe+2]1([*][*])[S-2][Fe+3]([*][*])([*][*])[S-2]1
EC numbers: 1.14.15.6 (cholesterol monooxygenase (side-chain-cleaving))

The same reaction in each source database:
- SABIO-RK 6910: O2 + Reduced adrenal ferredoxin + Cholesta-5,7-dien-3beta-ol = H2O + Oxidized adrenal ferredoxin + 4-Methylpentanal + 7-Dehydropregnenolone
